DMTF1 (cyclin D binding myb like transcription factor 1)
Homo sapiens, OmniPath curated transcription factor targets

Targets, with the resources that list them (6):
- THBS1 (thrombospondin 1): CollecTRI, Pavlidis2021, SIGNOR; PMID 19816943
- DSPP (dentin sialophosphoprotein): CollecTRI, ExTRI, SIGNOR; PMID 16679514, 17196192, 23349460
- JUNB (JunB proto-oncogene, AP-1 transcription factor subunit): CollecTRI, GOA, Pavlidis2021, SIGNOR; PMID 19816943
- EGR1 (early growth response 1): CollecTRI, GOA, Pavlidis2021, SIGNOR; PMID 19816943
- AREG (amphiregulin): CollecTRI, GOA, Pavlidis2021, SIGNOR; PMID 19816943
- SMAD4 (SMAD family member 4): DoRothEA, ORegAnno; PMID 21421563
